Organism: Cupriavidus taiwanensis (strain DSM 17343 / BCRC 17206 / CCUG 44338 / CIP 107171 / LMG 19424 / R1) (Ralstonia taiwanensis (strain LMG 19424))

Sub-pathway: AMP from ADP
Step 1 of 1: Adenylate kinase, gene adk (RALTA_A0559), UniProt B3R0X7, EC 2.7.4.3
  AMP + ATP = 2 ADP [RHEA:12973]
  Location: Cytoplasm
  Function: Catalyzes the reversible transfer of the terminal phosphate group between ATP and AMP. Plays an important role in cellular energy homeostasis and in adenine nucleotide metabolism.
  Evidence for the pathway: by sequence model

Sub-pathway: AMP from adenine
Step 1 of 1: Adenine phosphoribosyltransferase, gene apt (RALTA_A0339), UniProt B2AGV9, EC 2.4.2.7
  AMP + diphosphate = 5-phospho-alpha-D-ribose 1-diphosphate + adenine [RHEA:16609]
  Location: Cytoplasm
  Evidence for the pathway: by sequence model

Pathway: AMP biosynthesis via salvage pathway (purine metabolism) in Cupriavidus taiwanensis (strain DSM 17343 / BCRC 17206 / CCUG 44338 / CIP 107171 / LMG 19424 / R1) (Ralstonia taiwanensis (strain LMG 19424)).
